M_3_Hydroxybutyryl_CoA (cpd16259) in ModelSEED biochemistry

formula C25H39N7O18P3S, charge -3, mass 850.0

Formed in:
- H2O + M_Crotonyl_Coa <=> M_3_Hydroxybutyryl_CoA (rxn11380)
Consumed in:
- NAD + M_3_Hydroxybutyryl_CoA <=> NADH + 2 H+ + Acetoacetyl-CoA (rxn11381, EC 1.1.1.36)